Poly(ribitol phosphate) teichoic acid biosynthesis in Streptococcus pneumoniae (strain JJA)

Class: Cell wall biogenesis

Member: Ribitol-5-phosphate cytidylyltransferase, gene tarI (SPJ_1185), UniProt C1CEM5, EC 2.7.7.40
  D-ribitol 5-phosphate + CTP + H(+) = CDP-L-ribitol + diphosphate [RHEA:12456]
  Function: Catalyzes the transfer of the cytidylyl group of CTP to D-ribitol 5-phosphate.
  Evidence for the pathway: by sequence model
